EC 2.6.1.123: 4-amino-4-deoxychorismate synthase (2-amino-4-deoxychorismate-forming) (BRENDA)
BRENDA pathways: glutamate and glutamine metabolism
KEGG pathways: Alanine, aspartate and glutamate metabolism
MetaCyc pathways: 4-aminobenzoate biosynthesis II; L-asparagine biosynthesis III (tRNA-dependent); L-citrulline biosynthesis; L-glutamate biosynthesis I; L-glutamine degradation I; ammonia assimilation cycle III; glutaminyl-tRNAgln biosynthesis via transamidation

Protein:
- pabB (P28820) (subunit PabB); Bacillus subtilis, Bacillus subtilis 168 [Schadt 2009]
- Smlt1032 (B2FR92) (subunit PabB); Stenotrophomonas maltophilia, Stenotrophomonas maltophilia K279a [Bera 2012]

Natural substrates and products:
- (2S)-2-amino-4-deoxychorismate + NH3 -> 4-amino-4-deoxychorismate + NH3; Stenotrophomonas maltophilia, Stenotrophomonas maltophilia K279a [Bera 2012]
- 2 L-glutamine + 2 H2O -> 2 L-glutamate + 2 NH3; Stenotrophomonas maltophilia, Stenotrophomonas maltophilia K279a [Bera 2012]
- chorismate + 2 L-glutamine + H2O -> 4-amino-4-deoxychorismate + 2 L-glutamate + ammonia; Stenotrophomonas maltophilia, Stenotrophomonas maltophilia K279a [Bera 2012]
- chorismate + NH3 -> (2S)-2-amino-4-deoxychorismate + H2O; Stenotrophomonas maltophilia, Stenotrophomonas maltophilia K279a [Bera 2012]

Substrates and products:
- (2S)-2-amino-4-deoxychorismate + NH3 -> 4-amino-4-deoxychorismate + NH3; Bacillus subtilis, Bacillus subtilis 168 [Schadt 2009]
- 2 L-glutamine + 2 H2O -> 2 L-glutamate + 2 NH3; Bacillus subtilis, Bacillus subtilis 168 [Schadt 2009]
- chorismate + 2 L-glutamine + H2O -> 4-amino-4-deoxychorismate + 2 L-glutamate + ammonia; Bacillus subtilis, Bacillus subtilis 168 [Schadt 2009]
- chorismate + NH3 -> (2S)-2-amino-4-deoxychorismate + H2O; Bacillus subtilis, Bacillus subtilis 168 [Schadt 2009]

Metals and ions:
- Mg2+ (one magnesium ion identified in the PabB structure, located outside of the active site); Stenotrophomonas maltophilia [Bera 2012]

KM:
- 0.24 mM for chorismate (pH 8, 25°C); Stenotrophomonas maltophilia [Bera 2012]
- 0.38 mM for NH3 (pH not specified in the publication, temperature not specified in the publication); Bacillus subtilis [Schadt 2009]
- 0.42 mM for L-glutamate (pH not specified in the publication, temperature not specified in the publication); Bacillus subtilis [Schadt 2009]

kcat:
- 0.004 s-1 for NH3 (pH not specified in the publication, temperature not specified in the publication); Bacillus subtilis [Schadt 2009]
- 0.005 s-1 for L-glutamate (pH not specified in the publication, temperature not specified in the publication); Bacillus subtilis [Schadt 2009]
- 0.007 s-1 for chorismate (overall reaction, pH 8, 25°C); Stenotrophomonas maltophilia [Bera 2012]
- 0.02 s-1 for chorismate (second reaction step, cosubstrate NH3, pH 8, 25°C); Stenotrophomonas maltophilia [Bera 2012]

Function:
- metabolism (PabB produces 4-amino-4-deoxychorismate via a noncovalent 2-amino-2-deoxyisochorismate intermediate. 2-amino-4-deoxyisochorismate is released into solution prior to being rebound and converted to 4-amino-4-deoxyisochorismate in a second PabB-catalyzed reaction. PabB is virtually inactive alone but forms a high affinity complex with E. coli PabA); Stenotrophomonas maltophilia [Bera 2012]
- metabolism (the PabA subunit acts successively on two molecules of L-glutamine, hydrolysing each to L-glutamate and ammonia (cf. EC 3.5.1.2, glutaminase). The ammonia molecules are channeled to the active site of PabB, which catalyses the formation of 4-amino-4-deoxychorismate from chorismate in two steps via the intermediate 2-amino-4-deoxychorismate. PabB forms a covalent adduct with chorismate); Bacillus subtilis [Schadt 2009]

Variants:
- A283I (mutant completely lacks activity); Bacillus subtilis [Schadt 2009]
- A283K (mutant does not form a covalent adduct with chorismate and shows no activity in enzyme assays); Bacillus subtilis [Schadt 2009]
- A283V (mutant shows marginal activity); Bacillus subtilis [Schadt 2009]

Subunits:
- x * 49500, calculated from sequence; Stenotrophomonas maltophilia [Bera 2012]

Crystal structure:
- 2.25 A crystal structure of PabB that features the 273PIAGT277 motif engaged in several interactions that hold the enzyme in a distorted conformation in the absence of substrate; Stenotrophomonas maltophilia [Bera 2012]

Names used:
- PabB; Stenotrophomonas maltophilia, Bacillus subtilis [Bera 2012, Schadt 2009]
- Smlt1032; Stenotrophomonas maltophilia [Bera 2012]

References:
[Bera 2012] Bera, A.; Atanasova, V.; Dhanda, A.; Ladner, J.; Parsons, J. Structure of aminodeoxychorismate synthase from Stenotrophomonas maltophilia (2012), Biochemistry, 51, 10208-10217 .
[Schadt 2009] Schadt, H.S.; Schadt, S.; Oldach, F.; Suessmuth, R.D. 2-Amino-2-deoxyisochorismate is a key intermediate in Bacillus subtilis p-aminobenzoic acid biosynthesis (2009), J. Am. Chem. Soc., 131, 3481-3483 .